MNXR192652: FAD reductase (NADPH)

Reaction: FADH2 (MNXM1105762) + H(+) (MNXM1) + NADP(+) (MNXM5) = FAD (MNXM1364149) + NADPH (MNXM738702)
Mass and charge balanced.
EC numbers: 1.1.1; 1.14.13.7 (phenol 2-monooxygenase (NADPH)); 1.5.1; 1.5.1.30 (flavin reductase (NADPH)); 1.5.1.45 (FAD reductase [NAD(P)H])

The same reaction in each source database:
- BiGG FADR_h (FAD reductase (NADPH)): Flavin adenine dinucleotide reduced + Nicotinamide adenine dinucleotide phosphate = Flavin adenine dinucleotide oxidized + H+ + Nicotinamide adenine dinucleotide phosphate - reduced
- BiGG FADRx2 (FAD reductase): Flavin adenine dinucleotide reduced + Nicotinamide adenine dinucleotide phosphate = Flavin adenine dinucleotide oxidized + H+ + Nicotinamide adenine dinucleotide phosphate - reduced
- KEGG R09520 (FADH2:NADP+ oxidoreductase): FAD + NADPH + H+ <=> FADH2 + NADP+
- Rhea 30151: FADH2 + NADP(+) = FAD + NADPH + 2 H(+)
- SABIO-RK 7292: H+ + NADPH + FAD = NADP+ + FADH2
- ModelSEED rxn08459 (FADH2:NADP+ oxidoreductase; FAD reductase; R09520): NADPH + FAD + H+ = NADP + FADH2
- VMH HMR_6511: h + Nicotinamide adenine dinucleotide phosphate - reduced + Flavin adenine dinucleotide oxidized => Nicotinamide adenine dinucleotide phosphate + Flavin adenine dinucleotide reduced
